#; yfnHGFED

Organism: Bacillus subtilis 168
Source: DBTBS 4.1

Genes; Synonyms; Direction; Genome position; function, COG ID and conserved groups, where given
yfnH; +; 798469..799233; COG1208MJ
yfnG; +; 799303..800208; COG0451MG
yfnF; +; 800232..801143
yfnE; +; 801172..802350; COG1216R
yfnD; +; 802351..803286
Operon evidence: Northern blotting
Reference: BSORF, Genbank D86418
Comments:
Binding factor
Regulation; Location; Absolute position; Binding seq.(cis-element); Experimental evidence
SigK; Promoter; -39:+6; 798321..798365; TTGGTCACCAAGGCTGGCTTTCTCTCATATCATTACAGTAGATTT
Eichenberger P, et al. (2004): Race-PCR
SigE; Promoter; -37:+6; 801172..801214; GTGAAAGCAAGCGTTATTATTCCTGCATATAATTCGAAGGAGC
Eichenberger P, et al. (2004): Race-PCR
SigK; Promoter; -37:+6; 801172..801214; GTGAAAGCAAGCGTTATTATTCCTGCATATAATTCGAAGGAGC
Eichenberger P, et al. (2004): Race-PCR
Terminator sequence; Absolute position; Position from stop codon; Free energy [kcal/mol]
Downstream of
AAAACCCCCTGCCGCCTGGCAGGGGTTTTTTCAGCTATGC >>>>>>>> <<<<<<<<
yfnD
